Curated chemical-gene interactions, Comparative Toxicogenomics Database
Organism: Mus musculus

The compound results in decreased expression of:
- Ctnnb1, Nos2, Ptgs2 (PMID 15892897)

The compound results in decreased expression of protein:
- Ptgs1 (PMID 19782545)
- Tyr (PMID 21079976)
- Vegfa (PMID 15705899)

The compound results in increased expression of mRNA:
- Pparg (PMID 15705899)
- Slc2a4 (PMID 16447059)

The compound results in decreased activity of:
- Agt (PMID 12065685)

The compound affects the localization of protein:
- Nfe2l2 (PMID 20405857)

The compound results in increased expression of:
- Nqo1 (PMID 20405857)

The compound results in increased expression of protein:
- Slc2a4 (PMID 16447059)

The compound results in decreased expression of mRNA:
- Tyr (PMID 21079976)

Interactions in context:
- the compound inhibits the reaction [APOE results in decreased expression of CCNA2 protein] (PMID 14966570)
- the compound inhibits the reaction [APOE results in increased abundance of 6-Ketoprostaglandin F1 alpha] (PMID 14966570)
- [the compound results in decreased activity of PTGS2 protein] which results in increased expression of CCL2 mRNA (PMID 22561872)
- the compound promotes the reaction [[Galactosamine co-treated with Lipopolysaccharides] results in decreased expression of CEBPA protein] (PMID 22107987)
- [the compound results in decreased activity of PTGS2 protein] which results in increased expression of CXCL10 mRNA (PMID 22561872)
- [the compound results in decreased activity of PTGS2 protein] which results in increased expression of CXCL11 mRNA (PMID 22561872)
- [the compound results in decreased activity of PTGS2 protein] which results in increased expression of CXCL9 mRNA (PMID 22561872)
- the compound inhibits the reaction [KLKB1 gene mutant form results in decreased expression of F3 mRNA] (PMID 25339356)
- [the compound results in decreased expression of PTGS2] promotes the reaction [FAAH affects the metabolism of anandamide] (PMID 20702753)
- [the compound results in decreased activity of PTGS2 protein] which results in increased expression of IFNB1 mRNA (PMID 22561872)
- [the compound results in decreased activity of PTGS2 protein] which results in increased expression of IFNG mRNA (PMID 22561872)
- [the compound results in decreased activity of PTGS2 protein] which results in increased expression of IL23A mRNA (PMID 22561872)
- the compound inhibits the reaction [Lipopolysaccharides results in increased expression of IL6 mRNA] (PMID 19931610)
- the compound inhibits the reaction [KLKB1 gene mutant form results in increased expression of KLF4 mRNA] (PMID 25339356)
- KLKB1 gene mutant form results in increased susceptibility to the compound (PMID 25339356)
- the compound inhibits the reaction [KLKB1 gene mutant form results in decreased susceptibility to Rose Bengal] (PMID 25339356)
- the compound inhibits the reaction [KLKB1 gene mutant form results in increased abundance of 6-Ketoprostaglandin F1 alpha] (PMID 25339356)
- the compound inhibits the reaction [KLKB1 gene mutant form results in increased expression of SIRT1 mRNA] (PMID 25339356)
- [[(4-(((2-(3-fluoro-4-(trifluoromethyl)phenyl)-4-methyl-1,3-thiazol-5-yl)methyl)sulfanyl)-2-methylphenoxy)acetic acid binds to and results in increased activity of PPARD protein] co-treated with [the compound results in decreased activity of PTGS2 protein]] results in increased expression of KRT10 mRNA (PMID 19748995)
- NFE2L2 mutant form inhibits the reaction [the compound results in increased expression of NQO1] (PMID 20405857)
- the compound inhibits the reaction [bepafant inhibits the reaction [[Mycoplasma arthritidis mitogen results in increased expression of NOS2 protein] which results in increased chemical synthesis of Nitric Oxide]] (PMID 15242784)
- the compound inhibits the reaction [[Galactosamine co-treated with Lipopolysaccharides] results in increased expression of NOS2 mRNA] (PMID 22107987)
- the compound inhibits the reaction [[Galactosamine co-treated with Lipopolysaccharides] results in increased expression of NOS2 protein] (PMID 22107987)
- NT5E protein affects the reaction [the compound inhibits the reaction [lipopolysaccharide, Escherichia coli O111 B4 results in increased abundance of Nitrites]] (PMID 27188793)
- [[the compound results in decreased activity of PTGS2 protein] co-treated with [(4-(((2-(3-fluoro-4-(trifluoromethyl)phenyl)-4-methyl-1,3-thiazol-5-yl)methyl)sulfanyl)-2-methylphenoxy)acetic acid binds to and results in increased activity of PPARD protein]] results in decreased abundance of Dinoprostone (PMID 19748995)
- the compound results in increased activity of and results in increased expression of PPARD (PMID 21159610)
- PPARD protein affects the reaction [[the compound results in decreased activity of PTGS2 protein] which results in decreased abundance of Dinoprostone] (PMID 19748995)
- PPARD protein mutant form inhibits the reaction [[the compound results in decreased activity of PTGS2 protein] which results in decreased abundance of Dinoprostone] (PMID 19748995)
- PPARD results in increased susceptibility to the compound (PMID 21159610)
- 2-chloro-5-nitrobenzanilide inhibits the reaction [the compound results in increased expression of PPARG mRNA] (PMID 15705899)
- the compound inhibits the reaction [[Galactosamine co-treated with Lipopolysaccharides] results in decreased expression of PTGS1 mRNA] (PMID 22107987)
- the compound binds to and results in decreased activity of PTGS2 protein (PMID 12925531)
- the compound inhibits the reaction [[Galactosamine co-treated with Lipopolysaccharides] results in increased expression of PTGS2 mRNA] (PMID 22107987)
- the compound inhibits the reaction [[Galactosamine co-treated with Lipopolysaccharides] results in increased expression of PTGS2 protein] (PMID 22107987)
- the compound inhibits the reaction [Lipopolysaccharides results in increased expression of PTGS2 mRNA] (PMID 19931610)
- the compound inhibits the reaction [soluble tachyzoite antigen, Toxoplasma gondii results in increased expression of PTGS2 mRNA] (PMID 18305957)
- the compound inhibits the reaction [[soluble tachyzoite antigen, Toxoplasma gondii results in increased expression of PTGS2 mRNA] which results in increased abundance of Dinoprostone] (PMID 18305957)
- [the compound results in decreased activity of PTGS2 protein] which results in decreased abundance of Dinoprostone (PMID 19748995)
- [the compound results in decreased activity of PTGS2 protein] which results in increased expression of TNFSF11 mRNA (PMID 22561872)
- [the compound results in decreased activity of PTGS2 protein] which results in increased expression of XCL1 mRNA (PMID 22561872)
- [the compound results in decreased expression of PTGS2] which results in increased abundance of Arachidonic Acid (PMID 17624748)
- PTGS2 affects the reaction [the compound results in decreased expression of VEGFA protein] (PMID 15705899)
- PTGS2 inhibits the reaction [the compound results in increased uptake of Hexoses] (PMID 16447059)
- SLC2A1 inhibits the reaction [the compound results in increased uptake of Hexoses] (PMID 16447059)
- [the compound results in increased expression of SLC2A4 protein] which results in increased uptake of Hexoses (PMID 16447059)
- TBXA2R results in increased susceptibility to the compound (PMID 15905461)
- the compound inhibits the reaction [[Galactosamine co-treated with Lipopolysaccharides] results in increased expression of TNF mRNA] (PMID 22107987)
- the compound inhibits the reaction [Lipopolysaccharides results in increased expression of TNF mRNA] (PMID 19931610)

Effects on cell and tissue processes:
- alpha,beta-methyleneadenosine 5'-diphosphate inhibits the reaction [the compound results in increased 5'-nucleotidase activity], in Monocytes, Cell Line (PMID 27188793)
- the compound promotes the reaction [lipopolysaccharide, Escherichia coli O111 B4 results in increased 5'-nucleotidase activity], in Monocytes, Cell Line (PMID 27188793)
- the compound results in increased 5'-nucleotidase activity, in Monocytes, Cell Line (PMID 27188793)
- [[the compound results in decreased activity of PTGS2 protein] co-treated with [(4-(((2-(3-fluoro-4-(trifluoromethyl)phenyl)-4-methyl-1,3-thiazol-5-yl)methyl)sulfanyl)-2-methylphenoxy)acetic acid binds to and results in increased activity of PPARD protein]] affects cell cycle, in Keratinocytes, Cell Line (PMID 19748995)
- [the compound results in decreased activity of PTGS2 protein] which affects cell cycle, in Keratinocytes, Cell Line (PMID 19748995)
- [[(4-(((2-(3-fluoro-4-(trifluoromethyl)phenyl)-4-methyl-1,3-thiazol-5-yl)methyl)sulfanyl)-2-methylphenoxy)acetic acid binds to and results in increased activity of PPARD protein] co-treated with [the compound results in decreased activity of PTGS2 protein]] affects cell differentiation, in Keratinocytes (PMID 19748995)
- [the compound co-treated with (4-(((2-(3-fluoro-4-(trifluoromethyl)phenyl)-4-methyl-1,3-thiazol-5-yl)methyl)sulfanyl)-2-methylphenoxy)acetic acid] results in decreased cell population proliferation, in Skin (PMID 19748995)
- [[the compound results in decreased activity of PTGS2 protein] co-treated with [(4-(((2-(3-fluoro-4-(trifluoromethyl)phenyl)-4-methyl-1,3-thiazol-5-yl)methyl)sulfanyl)-2-methylphenoxy)acetic acid binds to and results in increased activity of PPARD protein]] results in decreased cell population proliferation, in Skin (PMID 19748995)
- [[the compound results in decreased activity of PTGS2 protein] co-treated with [(4-(((2-(3-fluoro-4-(trifluoromethyl)phenyl)-4-methyl-1,3-thiazol-5-yl)methyl)sulfanyl)-2-methylphenoxy)acetic acid binds to and results in increased activity of PPARD protein]] results in decreased cell population proliferation, in Keratinocytes, Cell Line (PMID 19748995)
- [the compound results in decreased activity of PTGS2 protein] which results in decreased cell population proliferation, in Skin (PMID 19748995)
- [the compound results in decreased activity of PTGS2 protein] which results in decreased cell population proliferation, in Keratinocytes, Cell Line (PMID 19748995)
- the compound results in decreased cell population proliferation, in Intestine, Small, Epithelial Cells (PMID 17420946)
- the compound results in decreased cell population proliferation, in Lateral Ventricles (PMID 20136845)
- PPARD protein affects the reaction [[the compound results in decreased activity of PTGS2 protein] which results in decreased cell population proliferation], in Skin (PMID 19748995)
- PPARD protein mutant form inhibits the reaction [[the compound results in decreased activity of PTGS2 protein] which results in decreased cell population proliferation], in Skin (PMID 19748995)
- alpha,beta-methyleneadenosine 5'-diphosphate inhibits the reaction [the compound inhibits the reaction [[lipopolysaccharide, Escherichia coli O111 B4 results in increased macrophage activation] which results in increased abundance of Nitrites]], in Monocytes, Cell Line (PMID 27188793)
- the compound inhibits the reaction [[lipopolysaccharide, Escherichia coli O111 B4 results in increased macrophage activation] which results in increased abundance of Nitrites], in Monocytes, Cell Line (PMID 27188793)
- ZM 241385 inhibits the reaction [the compound inhibits the reaction [[lipopolysaccharide, Escherichia coli O111 B4 results in increased macrophage activation] which results in increased abundance of Nitrites]], in Monocytes, Cell Line (PMID 27188793)
- alpha,beta-methyleneadenosine 5'-diphosphate inhibits the reaction [the compound inhibits the reaction [lipopolysaccharide, Escherichia coli O111 B4 results in increased prostaglandin biosynthetic process]], in Monocytes, Cell Line (PMID 27188793)
- the compound inhibits the reaction [lipopolysaccharide, Escherichia coli O111 B4 results in increased prostaglandin biosynthetic process], in Monocytes, Cell Line (PMID 27188793)
- ZM 241385 inhibits the reaction [the compound inhibits the reaction [lipopolysaccharide, Escherichia coli O111 B4 results in increased prostaglandin biosynthetic process]], in Monocytes, Cell Line (PMID 27188793)

Compound: nimesulide (MeSH C012655)
